Curated chemical-gene interactions, Comparative Toxicogenomics Database
Organism: Homo sapiens

The compound results in increased expression of mRNA:
- ABCA1 (PMID 20060385)
- HAMP (PMID 31669099)

The compound results in decreased activity of protein:
- CYP2C19 (PMID 21795468)

The compound results in increased expression of protein:
- CYP3A4 (PMID 9744552)

Interactions in context:
- the compound promotes the reaction [ABCC2 protein affects the transport of estradiol-17 beta-glucuronide] (PMID 12702717)
- the compound inhibits the reaction [ABCG2 protein affects the transport of 7-hydroxymethotrexate] (PMID 17032904)
- CYP2C19 gene polymorphism affects the susceptibility to the compound (PMID 20223877)
- CYP2C19 protein results in increased metabolism of the compound (PMID 8930576)
- the compound inhibits the reaction [CYP2C19 protein results in increased hydroxylation of Mephenytoin] (PMID 15258107)
- the compound inhibits the reaction [CYP2C9 protein results in increased hydroxylation of Diclofenac] (PMID 15258107)
- CYP3A4 protein results in increased metabolism of the compound (PMID 8930576)
- the compound inhibits the reaction [CYP3A4 protein results in increased hydroxylation of Midazolam] (PMID 15258107)
- [the compound results in decreased activity of SLC22A8 protein] which results in decreased uptake of Indican (PMID 36243147)

Effects on cell and tissue processes:
- Nigericin inhibits the reaction [the compound inhibits the reaction [N-Formylmethionine Leucyl-Phenylalanine results in increased leukocyte chemotaxis]], in Neutrophils (PMID 17406807)
- the compound inhibits the reaction [CXCL8 protein results in increased leukocyte chemotaxis], in Neutrophils (PMID 17406807)
- the compound inhibits the reaction [N-Formylmethionine Leucyl-Phenylalanine results in increased leukocyte chemotaxis], in Neutrophils (PMID 17406807)

Compound: Pantoprazole (MeSH D000077402)
